Reaction: NADH:long-chain acyl-CoA reductase
KEGG reaction R13539

Equation
Long-chain acyl-CoA + 2 NADH + 2 H+ <=> Long-chain alcohol + 2 NAD+ + CoA

Compounds
- NAD+ (C00003, C21H28N7O14P2)
- NADH (C00004, C21H29N7O14P2)
- CoA (C00010, C21H36N7O16P3S)
- H+ (C00080, H)
- Long-chain alcohol (C00339, CH3OR)
- Long-chain acyl-CoA (C02843, C23H38N7O17P3S(CH2)2n)

Pathways
- Cutin, suberine and wax biosynthesis (map00073)
- Biosynthesis of secondary metabolites (map01110)

Enzymes
- alcohol-forming fatty acyl-CoA reductase (NADH) (EC 1.2.1.108)

Orthologs
- alcohol-forming fatty acyl-CoA reductase (NADH) (FAR, K28384)
